microRNA: hsa-miR-4781-3p
Species: Mus musculus
Database: miRTarBase
Content: experimentally tested microRNA to target interactions; genes are those of the organism named

Weak evidence from HITS-CLIP聽, PMID 24038734 (1):
Osbpl10
